1,2-diacyl-sn-glycero-3-phospho-1D-myo-inositol-4-phosphate
===========================================================

SwissLipids class SLM:000000346.
Abbreviation: PIP[4]
Synonyms: 1-phosphatidyl-1D-myo-inositol-4-phosphate
Parent class: Phosphatidylinositol monophosphate
Formula: C11H15O16P2R2
SMILES: [H][C@@](COC([*])=O)(COP([O-])(=O)O[C@@H]1[C@H](O)[C@H](O)[C@@H](OP([O-])([O-])=O)[C@H](O)[C@H]1O)OC([*])=O
ChEBI: CHEBI:58178
Lipid structures in the class: 7056
PMIDs: 10101268, 10625610, 10764818, 10805725, 11277933, 16123124, 20164195, 22922100, 26206935, 7961848, 9337861, 9367159, 9830063

1,2-diacyl-sn-glycero-3-phospho-1D-myo-inositol-4-phosphate + ATP => H+ + ADP + 1,2-diacyl-sn-glycero-3-phospho-1D-myo-inositol-4,5-bisphosphate (RHEA:14426), catalysed by Pip5k1b (Mus musculus)
1,2-diacyl-sn-glycero-3-phospho-1D-myo-inositol-4-phosphate + ATP => ADP + H+ + 1,2-diacyl-sn-glycero-3-phospho-1D-myo-inositol-3,4-bisphosphate (RHEA:18374), catalysed by PIK3C2A (Homo sapiens), PIK3C2B (Homo sapiens), PIK3CG (Homo sapiens)
ATP + 1,2-diacyl-sn-glycero-3-phospho-1D-myo-inositol => ADP + 1,2-diacyl-sn-glycero-3-phospho-1D-myo-inositol-4-phosphate + H+ (RHEA:19878), catalysed by PI4KA (Homo sapiens), PI4KB (Homo sapiens)
H2O + 1,2-diacyl-sn-glycero-3-phospho-1D-myo-inositol-4,5-bisphosphate => phosphate + 1,2-diacyl-sn-glycero-3-phospho-1D-myo-inositol-4-phosphate (RHEA:22765), catalysed by INPP5D (Homo sapiens), INPP5E (Homo sapiens), OCRL (Homo sapiens), Inpp5d (Mus musculus)
1 1,2-diacyl-sn-glycero-3-phospho-1D-myo-inositol-4-phosphate + 1 H2O => 1 phosphate + 1 1,2-diacyl-sn-glycero-3-phospho-1D-myo-inositol (RHEA:55653), catalysed by SAC1 (Saccharomyces cerevisiae S288c)
Proteins acting on it or on its members in Mus musculus (Mouse): Pip5k1b (Phosphatidylinositol 4-phosphate 5-kinase type-1 beta), Inpp5d (Phosphatidylinositol 3,4,5-trisphosphate 5-phosphatase 1)
Proteins acting on it or on its members in Homo sapiens (Human): PIK3C2A (Phosphatidylinositol 4-phosphate 3-kinase C2 domain-containing subunit alpha), PIK3C2B (Phosphatidylinositol 4-phosphate 3-kinase C2 domain-containing subunit beta), PI4KA (Phosphatidylinositol 4-kinase alpha), PIK3CG (Phosphatidylinositol 4,5-bisphosphate 3-kinase catalytic subunit gamma isoform), INPP5D (Phosphatidylinositol 3,4,5-trisphosphate 5-phosphatase 1), INPP5E (Phosphatidylinositol polyphosphate 5-phosphatase type IV), OCRL (Inositol polyphosphate 5-phosphatase OCRL), PI4KB (Phosphatidylinositol 4-kinase beta)
Proteins acting on it or on its members in Saccharomyces cerevisiae (strain ATCC 204508 / S288c) (Baker's yeast): SAC1 (Phosphatidylinositol-3-phosphatase SAC1)